Text mining of the figure suggests these Homo sapiens genes: FAP, S100A8, MMP3, IL6, CD200

Caption: Application of spatial transcriptomics to rheumatoid arthritis. Key molecular pathways and cell interactions in RA synovium are highlighted. In the lining fibroblast region, the FGF10–FGFR1 signaling pathway is enhanced in CD55 + cells especially in refractory cases. Activation of these fibroblasts is driven by IL-1β from macrophages. TNFRS11A expression is upregulated in lining/ superficial sublining fibroblasts of treatment-responsive patients. Patients with refractory RA have increased FAP expression in the deep sublining fibroblast region. During inflammation, IL-6/MMP3 + fibroblasts are located near inflammatory immune cells. During remission, ILC2 cells are located near CD200 + fibroblasts. The CXCL12–CXCR4 pathway–induced interactions between B and T cells, the predominance of central memory cells, and pathways like leukocyte migration have been explored. In the lymph nodes, patients had reduced lymphatic flow and immunoglobulin switching, which are influenced by interactions between macrophages and T cells. RA, rheumatoid arthritis; FGF, fibroblast growth factor; IL, interleukin; FAP, fibroblast activation protein-α; MMP3, matrix metalloproteinase 3; ILC2, type 2 innate lymphoid cell
Paper: Spatial transcriptomics in autoimmune rheumatic disease: potential clinical applications and perspectives. Atsuko Tsujii Miyamoto, et al. Inflamm Regen. 2025;45(NA). PMC11841260, F3
Pathway figure: Application of spatial transcriptomics to rheumatoid arthritis
